Organism: Bos taurus
Type: enzyme
General function: Energy production and conversion
Specific function: Mitochondrial membrane ATP synthase (F(1)F(0) ATP synthase or Complex V) produces ATP from ADP in the presence of a proton gradient across the membrane which is generated by electron transport complexes of the respiratory chain. F-type ATPases consist of two structural domains, F(1) - containing the extramembraneous catalytic core and F(0) - containing the membrane proton channel, linked together by a central stalk and a peripheral stalk. During catalysis, ATP synthesis in the catalytic domain of F(1) is coupled via a rotary mechanism of the central stalk subunits to proton translocation. Part of the complex F(0) domain. A homomeric c-ring of probably 10 subunits is part of the complex rotary element.

## Associated metabolites
Hydrogen

Protein: ATP synthase lipid-binding protein, mitochondrial (gene ATP5G3, UniProt Q3ZC75, BMDBP00725)